Mirlet7c-1 (MGI:MGI:2676795)
GO-CAM causal activity model. Organism: Mus musculus.

Annotated activities:
- Mirlet7c-1 acts causally upstream of or within mRNA catabolic process [PMID 22844247]
- Mirlet7c-1 acts causally upstream of or within embryo implantation [PMID 18556655]
- Mirlet7c-1 acts causally upstream of or within long-term synaptic potentiation [PMID 25858512]
- Mirlet7c-1 acts causally upstream of or within miRNA-mediated post-transcriptional gene silencing (occurs in forelimb bud) [PMID 15361871]
Other statements:
- Mirlet7c-1 (part of RISC complex) [PMID 23185045]